Compound: Nagilactone C
KEGG compound C09138

Properties:
  Formula: C19H22O7
  Exact mass: 362.1366
  Mol weight: 362.37

Classification:
  Phytochemical compounds > Terpenoids > Diterpenoids (C20) > Others

Cross-references:
  CAS: 24338-53-2
  PubChem: 11330
  KNApSAcK: C00000270
  NIKKAJI: J393.132C
